Reaction: dodecanoyl-CoA + O2 = (2E)-dodecenoyl-CoA + H2O2
Mass and charge balanced.
Compounds:
- dodecanoyl-CoA (MNXM1092909; chebi:57375), C33H54N7O17P3S, charge -4, SMILES CCCCCCCCCCCC(=O)SCCNC(=O)CCNC(=O)[C@H](O)C(C)(C)COP(=O)([O-])OP(=O)([O-])OC[C@H]1O[C@@H](N2C=NC3=C2N=CN=C3N)[C@H](O)[C@@H]1OP(=O)([O-])[O-]
- O2 (MNXM735438; chebi:15379), O2, charge 0, SMILES O=O
- (2E)-dodecenoyl-CoA (MNXM1104661; chebi:57330), C33H52N7O17P3S, charge -4, SMILES CCCCCCCCC/C=C/C(=O)SCCNC(=O)CCNC(=O)[C@H](O)C(C)(C)COP(=O)([O-])OP(=O)([O-])OC[C@H]1O[C@@H](N2C=NC3=C2N=CN=C3N)[C@H](O)[C@@H]1OP(=O)([O-])[O-]
- H2O2 (MNXM732620; chebi:16240), H2O2, charge 0, SMILES [H]OO[H]

The same reaction in each source database:
- BiGG: Trans-Dodec-2-enoyl-CoA + Hydrogen peroxide = Dodecanoyl-CoA (n-C12:0CoA) + O2 O2
- Rhea: dodecanoyl-CoA + O2 = (2E)-dodecenoyl-CoA + H2O2
- SABIO-RK: O2 + Lauroyl-CoA = H2O2 + 2-trans-Dodecenoyl-CoA
- ModelSEED: O2 + Lauroyl-CoA = H2O2 + (2E)-Dodecenoyl-CoA
- VMH: Dodecanoyl-CoA (n-C12:0CoA) + O2 => Hydrogen peroxide + trans-Dodec-2-enoyl-CoA

Names: Acyl CoA oxidase dodecanoyl CoA peroxisomal; acyl-CoA oxidase; ACYL-COA-OXIDASE-RXN.x.metaexp.CPD-7222_LAUROYLCOA-CPD; acyl coenzyme A oxidase; acyl-CoA oxidase (dodecanoyl-CoA); acyl-CoA:oxygen 2-oxidoreductase; fatty acyl-CoA oxidase; fatty acyl-coenzyme A oxidase; ACYL-COA-OXIDASE-RXN.c.metaexp.CPD-7222_LAUROYLCOA-CPD; ACYL-COA-OXIDASE-RXN.n.maizeexp.CPD-7222_LAUROYLCOA-CPD
EC numbers: 1.3.3.6 (acyl-CoA oxidase)
Source identifiers: BiGG ACOAO5p, Rhea 40171, SABIO-RK 6518, ModelSEED rxn09478, ModelSEED rxn35690, ModelSEED rxn38016, VMH r1443
MetaNetX MNXR152834
